Troglitazone
Rattus norvegicus, Comparative Toxicogenomics Database, MeSH D000077288

Troglitazone results in decreased expression of mRNA:
- A3galt2, Abat, Abcc8, Actn1, Adgre1, Adipoq, Agtr1b, Agxt2, Aldh3b1, Alpi, Ankrd1, Aopep, Apaf1, Apln, Apoa5, Arg1, Arid5a, Asic3, Avpr1a, Axin2, Bcl2a1, Bdh1, Bik, Bmal2, Bmp2, C1s, C4bpb, C5ar2, Calcb, Calhm6, Cav1, Ccl2, Ccl20, Ccl3, Ccl7, Ccnd1, Cd9, Cenpu, Ch25h, Chl1, Chrna6, Chrng, Cited1, Cited2, Cldn1, Clstn2, Clxn, Cmklr2, Cnn1, Col1a2, Cox6c-ps1, Csf1, Csf2rb, Cxcl12, Cxcl2, Cyp1a1, Cyp3a62, Dab1, Dclk1, Dlgap2, Dnai1, Dnajb7, Dnajc5g, Dusp6, Egln3, Erich6, Fam149a, Fbxo32, Fmo1, Foxj1, Frmd4b, Frmd6, Fxyd5, Galnt16, Gcgr, Gckr, Gfra1, Gjb3, Gpr18, Gpr183, Hbegf, Hcar2, Hsd17b2, HSD3B, Hsd3b1, Hsd3b2, Icam1, Id4, Il18rap, Il1b, Il1r2, Irs1, Isl1, Itga2, Junb, Kcng1, Kcng3, Kcnmb2, Kcns3, Kif12, Klrb1a, Leap2, Liph, Lpl, Lrp2, Lxn, Ly49i4, Lyc2, Lyz2, Mbl2, Mcpt9, Mgp, Mmp10, Mns1, Msx2, Muc2, Nab2, Nalcn, Nefm, Nell2, Nfkb1, Nfkb2, Nod2, Nppb, Npy, Nr4a1, Nrp2, Oasl2, Oit3, Or4b1d, Or6c232-ps1, Osbpl5, Ostn, Pak3, Parp8, Pbld1, Pdzk1, Pea15, Pfkl, Phldb1, Phyh, Pla1a, Plaat3, Plscr2, Prkar2b, Prlhr, Prm2, Prom1, Psd, Pygl (PMID 21515302)
- Qrfpr, Rab19, Rarb, Rassf9, Reg4, Rgs2, Rnase1, Ropn1l, Runx1, Rxfp2, S100a1, Scn3a, Sema4a, Serinc2, Sgcg, Sirpa, Slain1, Slc10a2, Slc12a1, Slc17a8, Slc22a22, Slc24a2, Slc2a2, Slc6a18, Slco3a1, Slit2, Smad3, Smim3, Smpx, Spp1, Sstr3, Steap4, Stmn4, Sulf1, Sytl5, Tagln, Tbc1d21, Tgfb3, Tgm2, Tmc4, Tmsb4x, Tnfaip2, Tnfrsf9, Tnfsf9, Tpo, Trim80, Ush1c, Slc22a28, Vipr1, Vom1r90, Vom2r-ps45, Xirp1, Ypel4, Zdhhc15, Zswim2 (PMID 21515302)
- Agrn, Dnajb9, Eif3c, Fas, Fbxo22, Hspa5, Il17rb, Insig2, Mafg, Man1a2, Nars1, Nedd9, Nfe2l2, Pdia5, Pdlim1, Pmepa1, Podxl, Rnd1, Rnd3, Rsrc2, Sesn1, Slc6a9, Sulf2, Taldo1, Wwc2, Xbp1, Xpc, Yars1 (PMID 25596134)
- Abcb1b, Cdh1, Cebpa, Fasn, Gsn, Hnf4a (PMID 19022234)
- Acsl1, Acsl6, Gpam (PMID 9452481)
- Cdkn1a, Serpine1, Tgfb1 (PMID 11318962)
- Abcb11, Slco1a1 (PMID 27765674)
- G6pc1, Pck1 (PMID 10446394)
- Lep, Tnf (PMID 9502777)
- Bcl2 (PMID 15767042)
- Bglap (PMID 16813520)
- Cyp19a1 (PMID 12706301)
- Gfap (PMID 24481447)
- Hsd11b1 (PMID 14697232)
- Ins2 (PMID 12914525)
- Pdk4 (PMID 14563825)
- Scd (PMID 12372423)
- Slc5a1 (PMID 11244250)
- Srebf1 (PMID 10900012)
- Ucp3 (PMID 11118623)

Troglitazone results in increased expression of mRNA:
- Abcd3, Abcg5, Abo, Acaa1a, Acaa2, Acadm, Acadvl, Acat1, Aco1, Acot1, Acot12, Acot2, Acot7, Acox1, Acsl1, Acsl3, Acsl4, Acsm2, Adcy10, Adh7, Adra1b, Adra2c, Adtrp, Akr1d1, Aldh1a1, Aldh1a7, Amhr2, Angptl4, Aqp3, Aqp7, Aqp9, Asb2, Aspg, Bbox1, Bhlhe41, Casr, Cat, Crat, Catsperd, Cbs, Drc12, Cd36, Cd37, Cdc25a, Cebpb, Cesl1, Cfd, Chchd10, Chgb, Chkb, Chrna2, Clec14a, Clpx, Cmbl, Colq, Cpt1a, Cpt1b, Cpt2, Creb3l3, Crot, Csrp3, Ctbp2, Ctrl, Cyp17a1, Cyp26a1, Cyp2b2, Cyp2e1, Cyp2j4, Cyp4a1, Cyp4a2, Cyp4a3, Cyp4a8, Cyp4b1, Cyp7a1, Cyp8b1, Ddit4, Decr1, Decr2, Defb1, Dhrs3, Dipk2a, Ech1, Eci1, Eci2, Ehhadh, Elovl6, Eng, Ephx2, Epn3, Fabp1, Fabp4, Fam13a, Fbp1, Fbp2, Fgf21, Fibin, Foxi2, Fut1, G0s2, Gabrg3, Ghrhr, Gk, Glrx, Gnat3, Got1l1, Gpt, Grp, Gstp1, Gys2, Hacl1, Hadh, Hadha, Hadhb, Hapln2, Hibch, Hmgcs2, Hsd17b4, Hsdl2, Id1, Il1rl1, Il33, Impa2, Inhbc, Kcnj8, Klf15, Klk1c9, Lcn2, Ldhb, Lifr, Lipe, Lonp2, Lpcat3, Lrat, Ly6i, Mat1a, Mgll, Miox, Mir16-2, Mlycd, Mocs2, Morn4, Mt1a, Mttp, Muc13, Muc15, N4bp2l1, Napepld, Niban1, Nid2, Nova1, Npc1l1 (PMID 21515302)
- Ntrk1, Obp1f, Odc1, Oplah, Or51e1, Parm1, Pdk4, Pex11a, Pex16, Plin5, Plk3, Ppcs, Rcor2, Retsat, Rgs4, Serpinb5, Serpine1, Serpine2, Sgk2, Slc22a23, Slc22a5, Slc25a20, Slc25a34, Slc25a42, Slc27a2, Slc30a2, Slc34a2, Slc6a13, Slco1a4, Smoc1, Snx10, Soat1, Soat2, Sorbs1, Speg, St14, St3gal5, Stc2, Sult2a2, Taar7a, Tat, Tgfb2, Tinagl1, Tk1, Tmem14c, Tmem54, Tmt1b, Tor3a, Tsku, Txnip, Ucp2, Unc5b, Usp2, Vldlr, Vnn1, Vom2r44, Zfp354a, Zfp37 (PMID 21515302)
- Abcb6, Abcb9, Abcg1, Aifm2, Aldoa, Bcat2, Bnip3, Dpp9, Gpnmb, Gsr, Lmcd1, Me1, Pank1, Plin2, Sat1, Sdf2l1, Slc12a8 (PMID 25596134)
- Cdkn1a, Cyp2b1, Cyp3a23-3a1, Ddit3, Hmox1, Por, Ptgs2 (PMID 16597547)
- Abcb4, Abcc3, Actn1, Fabp2, Nr1i3 (PMID 19022234)
- mt-Nd1, Nrf1, Ppargc1a (PMID 14563825)
- Clu, Reg3b (PMID 11854617)
- Gadd45a, Tp53 (PMID 11068018)
- Abcc4 (PMID 27765674)
- Fos (PMID 11687581)
- Il1b (PMID 15135310)
- Kl (PMID 11768731)
- Parp1 (PMID 28283887)
- Pparg (PMID 10662598)
- Scd (PMID 12372423)
- Slc2a1 (PMID 10726906)
- Slc2a4 (PMID 11947963)
- Ucp3 (PMID 11118623)

Troglitazone results in increased expression of protein:
- Acadl, Acads, Acat2, Acot1, Acot2, Acsl1, Acsl5, Akr1d1, Amdhd1, Ces1d, Cpt2, Ech1, Echdc2, Ephx2, Erp29, Etfdh, Fah, Gckr, Glul, Got1, Gpd1, Gpx1, Hal, Hsdl2, Idh1, Lactb2, Lrpap1, Lss, Me1, Msn, Ntan1, Pdia4, Ppcs, Scly, Sdha, Timm50, Ttpa (PMID 21315101)
- Gadd45a, Tp53 (PMID 11068018)
- Bcl2 (PMID 12840598)
- mt-Nd1 (PMID 14563825)
- Pparg (PMID 10662598)
- Slc2a4 (PMID 11947963)

Troglitazone results in decreased expression of protein:
- Anxa3, Capg, Cat, Cps1, Eno1, Otc, Pc, Pklr, Pygl, Sult1a1, Tpmt (PMID 21315101)
- Cdkn1b, Pcna, Serpine1 (PMID 11318962)
- Gpx1, Gpx3, Tnf (PMID 11328671)
- Slc2a5, Slc5a1 (PMID 11244250)
- Gfap (PMID 24481447)
- Lep (PMID 11909685)

Troglitazone affects the expression of mRNA:
- Dnase1l3, Klk1c6, Pde1a, Pnlip, Rnase3, Scrg1 (PMID 21515302)
- Col1a1 (PMID 15211114)

Troglitazone results in decreased activity of protein:
- Abcb11 (PMID 15465654)
- Acsl4 (PMID 11319222)
- Alox5 (PMID 10694244)
- Glo1 (PMID 11719831)
- Odc1 (PMID 11346461)
- Thra (PMID 16023420)

Troglitazone results in increased activity of protein:
- Casp3, Mapk1, Mapk3 (PMID 11218074)

Troglitazone affects the activity of protein:
- Ahr, Pparg (PMID 25596134)

Troglitazone results in decreased phosphorylation of protein:
- Mapk1, Mapk3 (PMID 11854617)

Troglitazone results in increased phosphorylation of protein:
- Mapk1, Mapk3 (PMID 24481447)

Troglitazone results in decreased expression of:
- Acta2 (PMID 15211114)

Troglitazone results in decreased activity of mRNA:
- Glo1 (PMID 11719831)

Troglitazone results in increased stability of mRNA:
- Nos2 (PMID 10205228)

Troglitazone results in increased cleavage of protein:
- Parp1 (PMID 28283887)

Troglitazone results in increased activity of protein alternative form:
- Pparg (PMID 15211114)

Troglitazone affects the localization of protein:
- Slc2a4 (PMID 11334413)

Interactions in context:
- Troglitazone binds to and results in decreased activity of ABCB11 protein (PMID 11179459)
- Troglitazone inhibits the reaction [ABCB11 protein results in increased export of Bile Acids and Salts] (PMID 29146462)
- Troglitazone inhibits the reaction [ABCB11 protein results in increased export of Taurocholic Acid] (PMID 11179459, 11557132)
- [Troglitazone results in decreased activity of ABCB11 protein] which results in decreased export of Taurodeoxycholic Acid (PMID 20147439)
- [Troglitazone results in decreased activity of ABCB11 protein] which results in decreased secretion of Rosuvastatin Calcium (PMID 19853032)
- [Troglitazone results in decreased activity of ALOX5 protein] which results in decreased abundance of Leukotriene B4 (PMID 10694244)
- Troglitazone inhibits the reaction [Potassium deficiency results in increased activity of CASP3 protein] (PMID 11750908)
- alpha-Tocopherol inhibits the reaction [[Troglitazone co-treated with Ethanol] results in increased expression of CD36 protein] (PMID 16407258)
- [Troglitazone co-treated with Ethanol] results in increased expression of CD36 protein (PMID 16407258)
- 2-(2-amino-3-methoxyphenyl)-4H-1-benzopyran-4-one inhibits the reaction [Troglitazone results in increased phosphorylation of CDK5 protein] (PMID 24481447)
- pyrazolanthrone inhibits the reaction [Troglitazone results in increased phosphorylation of CDK5 protein] (PMID 24481447)
- Troglitazone promotes the reaction [CDK5 protein results in increased phosphorylation of PPARG protein] (PMID 24481447)
- Troglitazone results in increased phosphorylation of and results in increased activity of CDK5 protein (PMID 24481447)
- [Troglitazone co-treated with [Hydrochlorothiazide co-treated with Hydralazine co-treated with Reserpine]] results in decreased expression of CDKN1B protein (PMID 11318962)
- Troglitazone inhibits the reaction [Triiodothyronine results in increased expression of COL10A1 mRNA] (PMID 16023420)
- CREBBP protein results in increased susceptibility to Troglitazone (PMID 15581905)
- [SOD2 co-treated with CYP3A4] affects the susceptibility to Troglitazone (PMID 19501153)
- Troglitazone inhibits the reaction [Oxygen deficiency results in increased expression of and results in increased activity of EGR1 protein] (PMID 12468449)
- Troglitazone inhibits the reaction [Oxygen deficiency results in increased expression of EGR1 mRNA] (PMID 12468449)
- Troglitazone inhibits the reaction [Dietary Sucrose results in increased expression of FADS1 mRNA] (PMID 15763435)
- Troglitazone inhibits the reaction [Dietary Sucrose results in increased activity of FADS2 protein] (PMID 15763435)
- Troglitazone inhibits the reaction [Dietary Sucrose results in increased expression of FADS2 mRNA] (PMID 15763435)
- [[[Troglitazone binds to and results in increased activity of PPARG protein] which results in decreased localization of and results in decreased activity of SREBF1 protein] which results in decreased expression of FASN mRNA] which results in decreased abundance of Triglycerides (PMID 19248225)
- Troglitazone inhibits the reaction [Phenylephrine results in increased expression of FOS protein] (PMID 10422649)
- Troglitazone inhibits the reaction [Glucose results in decreased secretion of GCG protein] (PMID 12914525)
- CR8 compound inhibits the reaction [Troglitazone results in decreased expression of GFAP protein] (PMID 24481447)
- Troglitazone inhibits the reaction [Lipopolysaccharides results in increased expression of GFAP protein] (PMID 24481447)
- Troglitazone promotes the reaction [PPARG protein binds to GFAP promoter] (PMID 24481447)
- [Troglitazone results in increased phosphorylation of and results in increased activity of PPARG protein] which results in decreased expression of GFAP protein (PMID 24481447)
- [Troglitazone co-treated with Alitretinoin] results in increased expression of GSTA2 protein (PMID 15150131)
- Troglitazone inhibits the reaction [Diethylnitrosamine results in increased expression of GSTP1 protein] (PMID 15526359)
- [Troglitazone binds to and results in increased activity of PPARG protein] which results in increased expression of INSIG1 protein (PMID 19248225)
- [Troglitazone binds to and results in increased activity of PPARG protein] which results in increased expression of INSIG2 protein (PMID 19248225)
- LEPR gene mutant form results in increased susceptibility to Troglitazone (PMID 29743445)
- Troglitazone results in increased phosphorylation of and results in increased activity of MAPK1 protein (PMID 11687581)
- Troglitazone results in increased phosphorylation of and results in increased activity of MAPK3 protein (PMID 11687581)
- 2-chloro-5-nitrobenzanilide inhibits the reaction [Troglitazone results in increased expression of PARP1 mRNA] (PMID 28283887)
- 2-chloro-5-nitrobenzanilide inhibits the reaction [Troglitazone results in increased expression of PARP1 protein] (PMID 28283887)
- Troglitazone results in increased expression of and affects the cleavage of PARP1 protein (PMID 28283887)
- [Troglitazone co-treated with 2-(2-amino-3-methoxyphenyl)-4H-1-benzopyran-4-one] results in decreased expression of PCK1 mRNA (PMID 10446394)
- [Troglitazone co-treated with Sirolimus] results in decreased expression of PCK1 mRNA (PMID 10446394)
- [Troglitazone co-treated with Wortmannin] results in decreased expression of PCK1 mRNA (PMID 10446394)
- [Troglitazone co-treated with [Hydrochlorothiazide co-treated with Hydralazine co-treated with Reserpine]] results in decreased expression of PCNA protein (PMID 11318962)
- 2-chloro-5-nitrobenzanilide inhibits the reaction [[Troglitazone results in increased activity of PPARG protein] inhibits the reaction [Lipopolysaccharides results in increased expression of TNF mRNA]] (PMID 21153920)
- 2-chloro-5-nitrobenzanilide inhibits the reaction [[Troglitazone results in increased activity of PPARG protein] inhibits the reaction [Lipopolysaccharides results in increased secretion of TNF protein]] (PMID 21153920)
- 2-chloro-5-nitrobenzanilide inhibits the reaction [[Troglitazone results in increased activity of PPARG protein] which results in increased expression of SFTPA1 mRNA] (PMID 21153920)
- CR8 compound inhibits the reaction [Troglitazone results in increased phosphorylation of PPARG protein] (PMID 24481447)
- [Troglitazone binds to and results in increased activity of PPARG mRNA] which results in decreased expression of SERPINE1 mRNA (PMID 11318962)
- [Troglitazone binds to and results in increased activity of PPARG mRNA] which results in decreased expression of SERPINE1 protein (PMID 11318962)
- Troglitazone binds to and results in increased activity of PPARG protein (PMID 15150131, 18704104, 19248225)
- [Troglitazone binds to and results in increased activity of PPARG protein] which results in decreased localization of and results in decreased activity of SREBF1 protein (PMID 19248225)
- [Troglitazone results in increased activity of PPARG protein] inhibits the reaction [Lipopolysaccharides results in increased expression of TNF mRNA] (PMID 21153920)
- [Troglitazone results in increased activity of PPARG protein] inhibits the reaction [Lipopolysaccharides results in increased secretion of TNF protein] (PMID 21153920)
- [Troglitazone results in increased activity of PPARG protein] which results in decreased susceptibility to Lipopolysaccharides (PMID 21153920)
- [Troglitazone results in increased activity of PPARG protein] which results in increased expression of SFTPA1 mRNA (PMID 21153920)
- Troglitazone results in increased phosphorylation of and results in increased activity of PPARG protein (PMID 24481447)
- Troglitazone inhibits the reaction [PAR-1-activating peptide results in increased expression of PTGS2 protein] (PMID 19954759)
- Troglitazone inhibits the reaction [[PAR-1-activating peptide results in increased expression of PTGS2 protein] which results in increased abundance of Dinoprostone] (PMID 19954759)
- [Troglitazone binds to and results in increased activity of TGFB1 mRNA] which results in decreased expression of SERPINE1 mRNA (PMID 11318962)
- [Troglitazone co-treated with [Hydrochlorothiazide co-treated with Hydralazine co-treated with Reserpine]] results in decreased expression of SERPINE1 mRNA (PMID 11318962)
- [Troglitazone co-treated with [Hydrochlorothiazide co-treated with Hydralazine co-treated with Reserpine]] results in decreased expression of SERPINE1 protein (PMID 11318962)
- [Troglitazone results in increased expression of SLC2A1 mRNA] which results in increased uptake of Glucose (PMID 10726906)
- SULT1A1 protein results in increased sulfation of Troglitazone (PMID 11181495)
- UGT2B protein results in increased glucuronidation of Troglitazone (PMID 11201174)

Effects on cell and tissue processes:
- Troglitazone results in increased apoptotic DNA fragmentation, in Liver, Cell Line, Tumor (PMID 12595159)
- Troglitazone results in increased apoptotic DNA fragmentation, in Muscle, Smooth, Vascular, Cells, Cultured (PMID 11068018, 11218074)
- 2-chloro-5-nitrobenzanilide inhibits the reaction [Troglitazone results in increased apoptotic process], in Brain, Astrocytes, Cells, Cultured (PMID 28283887)
- acetyl-aspartyl-glutamyl-valyl-aspartal inhibits the reaction [Troglitazone results in increased apoptotic process], in Muscle, Smooth, Vascular, Cells, Cultured (PMID 11068018)
- PPARG protein affects the reaction [Troglitazone results in increased apoptotic process], in Brain, Astrocytes, Cells, Cultured (PMID 28283887)
- Troglitazone inhibits the reaction [Potassium deficiency results in increased apoptotic process], in Cerebellar Cortex, Neurons (PMID 11750908)
- Troglitazone results in increased apoptotic process, in Liver, Cell Line, Tumor (PMID 12595159)
- Troglitazone results in increased apoptotic process, in Muscle, Smooth, Vascular, Cells, Cultured (PMID 11068018, 11218074)
- Troglitazone results in increased apoptotic process, in Colon, Mucous Membrane (PMID 11346461)
- Troglitazone results in increased apoptotic process, in Granulosa Cells (PMID 15767042)
- Troglitazone results in increased apoptotic process, in Pancreas, Cell Line, Tumor (PMID 11854617)
- Troglitazone results in increased apoptotic process, in Brain, Astrocytes, Cells, Cultured (PMID 28283887)
- Troglitazone results in increased apoptotic process, in Brain, Astrocytes (PMID 28283887)
- Troglitazone results in decreased bile acid secretion, in Bile Canaliculi (PMID 29146462)
- [Troglitazone results in decreased bile acid secretion] which results in increased abundance of Chenodeoxycholic Acid, in Serum (PMID 29146462)
- [Troglitazone results in decreased bile acid secretion] which results in increased abundance of Cholic Acid, in Serum (PMID 29146462)
- [Troglitazone results in decreased bile acid secretion] which results in increased abundance of Deoxycholic Acid, in Serum (PMID 29146462)
- [Troglitazone results in decreased bile acid secretion] which results in increased abundance of Glycochenodeoxycholic Acid, in Serum (PMID 29146462)
- [Troglitazone results in decreased bile acid secretion] which results in increased abundance of Glycocholic Acid, in Serum (PMID 29146462)
- [Troglitazone results in decreased bile acid secretion] which results in increased abundance of hyodeoxycholic acid, in Serum (PMID 29146462)
- [Troglitazone results in decreased bile acid secretion] which results in increased abundance of muricholic acid, in Serum (PMID 29146462)
- [Troglitazone results in decreased bile acid secretion] which results in increased abundance of Taurochenodeoxycholic Acid, in Serum (PMID 29146462)
- [Troglitazone results in decreased bile acid secretion] which results in increased abundance of Taurocholic Acid, in Serum (PMID 29146462)
- [Troglitazone results in decreased bile acid secretion] which results in increased abundance of Taurodeoxycholic Acid, in Serum (PMID 29146462)
- [Troglitazone results in decreased bile acid secretion] which results in increased abundance of taurohyodeoxycholic acid, in Serum (PMID 29146462)
- [Troglitazone results in decreased bile acid secretion] which results in increased abundance of Taurolithocholic Acid, in Serum (PMID 29146462)
- [Troglitazone results in decreased bile acid secretion] which results in increased abundance of Ursodeoxycholic Acid, in Serum (PMID 29146462)
- [Troglitazone results in decreased bile acid secretion] which results in increased abundance of ursodoxicoltaurine, in Serum (PMID 29146462)
- 6-(bromomethylene)tetrahydro-3-(1-naphthaleneyl)-2H-pyran-2-one inhibits the reaction [[Troglitazone results in increased positive regulation of mitochondrial membrane permeability] which results in increased calcium export from the mitochondrion], in Liver, Mitochondria (PMID 31708537)
- Cyclosporine inhibits the reaction [[Troglitazone results in increased positive regulation of mitochondrial membrane permeability] which results in increased calcium export from the mitochondrion], in Liver, Mitochondria (PMID 31708537)
- Troglitazone results in increased calcium export from the mitochondrion, in Liver, Mitochondria (PMID 31708537)
- [Troglitazone results in increased positive regulation of mitochondrial membrane permeability] which results in increased calcium export from the mitochondrion, in Liver, Mitochondria (PMID 31708537)
- Troglitazone affects cardiolipin metabolic process, in Liver, Mitochondria (PMID 31708537)
- [Troglitazone affects cardiolipin metabolic process] which results in increased abundance of monolysocardiolipin, in Liver, Mitochondria (PMID 31708537)
- [Troglitazone affects cardiolipin metabolic process] which results in increased degradation of Cardiolipins, in Liver, Mitochondria (PMID 31708537)
- [[Troglitazone affects cardiolipin metabolic process] which results in increased degradation of Cardiolipins] which results in increased abundance of monolysocardiolipin, in Liver, Mitochondria (PMID 31708537)
- Troglitazone inhibits the reaction [Estradiol results in increased cell population proliferation], in Myocytes, Smooth Muscle, Cell Line (PMID 12649180)
- Troglitazone results in increased fat cell differentiation, in Bone Marrow, Mesenchymal Stem Cells, Cells, Cultured (PMID 21877759)
- Troglitazone results in increased MAPK cascade, in Muscle, Smooth, Vascular, Cells, Cultured (PMID 11218074)
- Troglitazone results in decreased mitochondrial ATP synthesis coupled electron transport, in Myoblasts, Cardiac, Cell Line (PMID 25997894)
- Troglitazone results in decreased monoatomic ion transport, in Pulmonary Artery, Muscle, Smooth, Vascular (PMID 10096775)
- Troglitazone results in increased negative regulation of oxidative phosphorylation, in Mitochondria, Liver (PMID 29743445)
- Troglitazone results in increased positive regulation of ERK1 and ERK2 cascade, in Brain, Astrocytes (PMID 24481447)
- [Troglitazone results in increased positive regulation of ERK1 and ERK2 cascade] which results in increased phosphorylation of CDK5 protein, in Brain, Astrocytes (PMID 24481447)
- 2-(2-amino-3-methoxyphenyl)-4H-1-benzopyran-4-one inhibits the reaction [Troglitazone results in increased positive regulation of JNK cascade], in Brain, Astrocytes (PMID 24481447)
- Troglitazone results in increased positive regulation of JNK cascade, in Brain, Astrocytes (PMID 24481447)
- [Troglitazone results in increased positive regulation of JNK cascade] which results in increased phosphorylation of CDK5 protein, in Brain, Astrocytes (PMID 24481447)
- 6-(bromomethylene)tetrahydro-3-(1-naphthaleneyl)-2H-pyran-2-one inhibits the reaction [Troglitazone results in increased positive regulation of mitochondrial membrane permeability], in Liver, Mitochondria (PMID 31708537)
- Bongkrekic Acid inhibits the reaction [Troglitazone results in increased positive regulation of mitochondrial membrane permeability], in Liver, Mitochondria (PMID 31708537)
- Cardiolipins inhibits the reaction [Troglitazone results in increased positive regulation of mitochondrial membrane permeability], in Mitochondria, Liver (PMID 29743445)
- Cardiolipins metabolite promotes the reaction [Troglitazone results in increased positive regulation of mitochondrial membrane permeability], in Mitochondria, Liver (PMID 29743445)
- Cyclosporine inhibits the reaction [Troglitazone results in increased positive regulation of mitochondrial membrane permeability], in Liver, Mitochondria (PMID 31708537)
- Egtazic Acid inhibits the reaction [Troglitazone results in increased positive regulation of mitochondrial membrane permeability], in Liver, Mitochondria (PMID 31708537)
- LEPR gene mutant form promotes the reaction [Troglitazone results in increased positive regulation of mitochondrial membrane permeability], in Mitochondria, Liver (PMID 29743445)
- [LEPR gene mutant form results in increased susceptibility to Troglitazone] which results in increased positive regulation of mitochondrial membrane permeability, in Liver, Hepatocytes, Cells, Cultured (PMID 29743445)
- Troglitazone results in increased positive regulation of mitochondrial membrane permeability, in Mitochondria, Liver (PMID 29743445)
- Troglitazone results in increased positive regulation of mitochondrial membrane permeability, in Liver, Mitochondria (PMID 31708537)
- Troglitazone results in decreased positive regulation of mitochondrial membrane potential, in Mitochondria, Liver (PMID 29743445)
- Troglitazone results in decreased positive regulation of oxygen metabolic process, in Myoblasts, Cardiac, Cell Line (PMID 25997894)
- Troglitazone affects regulation of mitochondrial membrane potential, in Liver, Mitochondria (PMID 31708537)
- Troglitazone results in decreased regulation of monoatomic ion transmembrane transporter activity, in Aorta, Muscle, Smooth, Vascular (PMID 10096775)
- Troglitazone results in decreased regulation of monoatomic ion transmembrane transporter activity, in Pulmonary Artery, Muscle, Smooth, Vascular (PMID 10096775)
